(+)-ipsdienol (cpd25455) in ModelSEED biochemistry

formula C10H16O, charge 0, mass 152.0; SMILES C=CC(=C)C[C@@H](O)C=C(C)C; InChIKey NHMKYUHMPXBMFI-JTQLQIEISA-N

Synonyms: (4R)-(-)-ipsdienol; (4R)-2-methyl-6-methylideneocta-2,7-dien-4-ol; (4R)-2-methyl-6-methyloctadeca-2,7-dien-4ol; (4R)-ipsdienol; (R)-(-)-ipsdienol

MetaCyc CPD-8835; ChEBI 84970

Formed in:
- O2 + Myrcene + Reduced flavin <=> H2O + H+ + Flavin + (+)-ipsdienol (rxn43481, EC 1.14.14.31)
- O2 + Myrcene + reduced [NADPH--hemoprotein reductase] <=> H2O + H+ + (+)-ipsdienol + oxidized [NADPH--hemoprotein reductase] (rxn49605)
Consumed in:
- NADP + H+ + (+)-ipsdienol => NADPH + 4-isopropylcyclohexenecarbaldehyde (rxn35906, EC 1.1.1.71)
- NAD + H+ + (+)-ipsdienol => NADH + 4-isopropylcyclohexenecarbaldehyde (rxn35907, EC 1.1.1.71)
- NADP + 3 H+ + (+)-ipsdienol <=> NADPH + (R)-(+)-Citronellal (rxn35971, EC 1.1.1.71)
- NAD + 3 H+ + (+)-ipsdienol <=> NADH + (R)-(+)-Citronellal (rxn35972, EC 1.1.1.71)
- NADP + 3 H+ + (+)-ipsdienol <=> NADPH + (S)-(-)-Citronellal (rxn36186, EC 1.1.1.71)
- NAD + 3 H+ + (+)-ipsdienol <=> NADH + (S)-(-)-Citronellal (rxn36187, EC 1.1.1.71)
- NADP + 5 H+ + (+)-ipsdienol <=> NADPH + Decanal (rxn36202, EC 1.1.1.71)
- NAD + 5 H+ + (+)-ipsdienol <=> NADH + Decanal (rxn36203, EC 1.1.1.71)
- NADP + H+ + (+)-ipsdienol <=> NADPH + Geranial (rxn36302, EC 1.1.1.71)
- NAD + H+ + (+)-ipsdienol <=> NADH + Geranial (rxn36303, EC 1.1.1.71)
- (+)-ipsdienol + NAD-P-OR-NOP <=> H+ + NADH-P-OR-NOP + 2,7-Octadien-4-one, 2-methyl-6-methylene- (rxn47039, EC 1.1.1.386)
- NADP + (+)-ipsdienol <=> NADPH + H+ + 2,7-Octadien-4-one, 2-methyl-6-methylene- (rxn52027)
- NAD + (+)-ipsdienol <=> NADH + H+ + 2,7-Octadien-4-one, 2-methyl-6-methylene- (rxn52028)